Organism: Anoxybacillus flavithermus WK1
Source: RegPrecise 3
Regulator type: RNA regulatory element
Size: 1 genes in 1 operons
Method: comparative genomics reconstruction; positions are relative to the first gene's start codon

Regulated operons:
- thrS. Element: CAAAAGTGATGATGA... at -291 (score 93). Genes: thrS (Aflv_0521): Threonyl-tRNA synthetase (EC 6.1.1.3).

Regulon: T-box(Thr) regulon
Biological process: Amino acid metabolism
Effector: Thr-tRNA
Regulator family: RF00230
Regulog: T-box(Thr) - Bacillales
